# Fcer2a
Organism: Mus musculus

Ligands in cell-cell communication lists:
Adam10 (Disintegrin and metalloproteinase domain-containing protein 10): listed by CellTalkDB; PMID 17072319
Cr2 (Complement receptor type 2): listed by ConnectomeDB2025; inferred from the human pair; PMID 1386409